# trafficking protein particle complex II-specific subunit 65
KEGG ortholog K20311
Symbol: TRS65

[Functional classification]
- KEGG Orthology (KO) > Brite Hierarchies > Protein families: genetic information processing > Membrane trafficking
- Membrane trafficking > Endosome - Golgi transport > Tethering complex > TRAPP complex II

[Genes in model organisms]
- Saccharomyces cerevisiae (budding yeast): TRS65

[References]
- Yip CK et al. Molecular architecture of the TRAPPII complex and implications for vesicle tethering. Nat Struct Mol Biol 17:1298-304 (2010) doi:10.1038/nsmb.1914
- Liang Y et al. The role of Trs65 in the Ypt/Rab guanine nucleotide exchange factor function of the TRAPP II complex. Mol Biol Cell 18:2533-41 (2007) doi:10.1091/mbc.E07-03-0221
